Regulator: guanosine 5'-monophosphate(2-)
Type: small molecule
Organism: Homo sapiens
Identifier: CHEBI:58115

Targets:
1. guanosine 5'-monophosphate(2-) (small molecule) up-regulates the quantity of IMP (small molecule) as its precursor. PMID 33369428